hanpo-GEM: genome-scale metabolic model of Ogataea polymorpha
Draft model accompanying book chapter

The model has 2370 reactions, 2118 metabolites and 984 genes. Metabolites by compartment: cytoplasm 685, mitochondrion 294, endoplasmic reticulum membrane 180, mitochondrial membrane 143, peroxisome 132, endoplasmic reticulum 120, lipid particle 100, cell envelope 89, extracellular 82, nucleus 78, vacuolar membrane 76, Golgi 53, Golgi membrane 43, vacuole 43.

Subsystems (reactions, genes):
- Reactions with no subsystem: 1245, 360
- Biosynthesis of secondary metabolites: 374, 256
- Glycerophospholipid metabolism: 271, 8
- Biosynthesis of antibiotics: 270, 215
- Biosynthesis of amino acids: 133, 114
- Carbon metabolism: 97, 95
- Sphingolipid metabolism: 80, 13
- Fatty acid metabolism: 78, 17
- Purine metabolism: 76, 61
- Gluconeogenesis: 70, 63
- Glycolysis: 70, 63
- Biosynthesis of unsaturated fatty acids: 66, 10
- Peroxisome: 66, 15
- Fatty acid degradation: 65, 16
- Pyrimidine metabolism: 55, 39
- 2-Oxocarboxylic acid metabolism: 54, 34
- Pyruvate metabolism: 50, 52
- Valine, leucine and isoleucine degradation: 49, 23
- Cysteine and methionine metabolism: 45, 35
- Glycine, serine and threonine metabolism: 37, 45
- Aminoacyl-tRNA biosynthesis: 35, 35
- Glyoxylate and dicarboxylate metabolism: 34, 25
- Terpenoid backbone biosynthesis: 34, 14
- Tyrosine metabolism: 33, 23
- Phosphatidylinositol signaling system: 33, 7
- Arginine and proline metabolism: 32, 24
- Citrate cycle (TCA cycle): 32, 33
- Fatty acid elongation: 32, 7
- Phenylalanine, tyrosine and tryptophan biosynthesis: 31, 21
- Steroid biosynthesis: 31, 19
- Inositol phosphate metabolism: 31, 8
- Alanine, aspartate and glutamate metabolism: 29, 24
- Autophagy - yeast: 25, 11
- Nicotinate and nicotinamide metabolism: 25, 20
- One carbon pool by folate: 25, 19
- Tryptophan metabolism: 24, 26
- Pantothenate and CoA biosynthesis: 22, 15
- Propanoate metabolism: 22, 23
- Arginine biosynthesis: 22, 16
- Glutathione metabolism: 22, 23
- Histidine metabolism: 20, 16
- Valine, leucine and isoleucine biosynthesis: 20, 10
- Pentose phosphate pathway: 20, 24
- Starch and sucrose metabolism: 19, 33
- Phenylalanine metabolism: 19, 19
- Fructose and mannose metabolism: 19, 28
- beta-Alanine metabolism: 18, 15
- Amino sugar and nucleotide sugar metabolism: 17, 19
- Lysine biosynthesis: 16, 21
- AGE-RAGE signaling pathway in diabetic complications: 16, 1
- Sulfur metabolism: 15, 49
- Lysine degradation: 15, 16
- Glycerolipid metabolism: 15, 25
- Pentose and glucuronate interconversions: 14, 20
- Oxidative phosphorylation: 14, 81
- Exchange and demand reactions: 14, 0
- Folate biosynthesis: 12, 9
- Porphyrin and chlorophyll metabolism: 12, 12
- Selenocompound metabolism: 11, 12
- Thiamine metabolism: 11, 9
- Butanoate metabolism: 10, 10
- Ubiquinone and other terpenoid-quinone biosynthesis: 10, 14
- Phagosome: 10, 15
- ABC transporters: 10, 2
- Riboflavin metabolism: 9, 8
- Galactose metabolism: 9, 8
- Vitamin B6 metabolism: 8, 4
- Autophagy - other: 8, 2
- Fatty acid biosynthesis: 7, 6
- MAPK signaling pathway - yeast: 6, 11
- Biotin metabolism: 5, 4
- Meiosis - yeast: 5, 9
- Longevity regulating pathway - multiple species: 5, 7
- Alkane metabolism: 5, 1
- Synthesis and degradation of ketone bodies: 4, 2
- Glycosylphosphatidylinositol (GPI)-anchor biosynthesis: 4, 6
- Nitrogen metabolism: 4, 4
- Transport between c and p: 4, 0
- C5-Branched dibasic acid metabolism: 3, 3
- Monobactam biosynthesis: 3, 3
- RNA degradation: 3, 3
- Taurine and hypotaurine metabolism: 3, 3
- Sesquiterpenoid and triterpenoid biosynthesis: 3, 2
- Fatty acid degradation (mitochondrial): 3, 3
- Atrazine degradation: 2, 3
- Various types of N-glycan biosynthesis: 2, 12
- Other types of O-glycan biosynthesis: 2, 15
- N-Glycan biosynthesis: 2, 2
- Phosphonate and phosphinate metabolism: 2, 2
- Carbapenem biosynthesis: 2, 2
- Cell cycle - yeast: 1, 2
- Mannose type O-glycan biosynthesis: 1, 4
- Sulfur relay system: 1, 3

Biomass reaction biomass pseudoreaction: 132.5 ATP + 132.5 H2O + lipid + 0.00099 riboflavin + 0.02 sulphate + 1e-06 heme a + protein + carbohydrate + RNA + DNA => 132.5 ADP + biomass + 132.5 H+ + 132.5 phosphate